# PdxR regulon

Organism: Streptococcus gallolyticus UCN34
Source: RegPrecise 3
Regulator type: Transcription factor
Size: 3 genes in 2 operons
Method: comparative genomics reconstruction; positions are relative to the first gene's start codon

Regulated operons:
Operon pdxK-pdxU
  Site: TATTGTA-(18)-TACAATA at -94 (score 9.2)
  pdxK (GALLO_1110): Pyridoxal kinase (EC 2.7.1.35)
  pdxU (GALLO_1109): Substrate-specific component PdxU of predicted pyridoxine ECF transporter
Operon pdxR
  Site: TATTGTA-(18)-TACAATA at -63 (score 9.2)
  pdxR (GALLO_1111): Pyridoxine biosynthesis transcriptional regulator PdxR, GntR family

Biological process: Pyridoxine biosynthesis
Effector: Pyridoxal-5-phosphate
Regulator family: GntR/MocR
Regulator locus tag: GALLO_1111
Regulog: PdxR - Streptococcaceae
